CCNG1 (cyclin G1)
Signalling relations curated in SPIKE. Organism: Homo sapiens.

- Upstream: MIR122 inhibits (-) CCNG1 [Wan 2011, PMID 21741842] [Fornari 2009, PMID 19584283] [Gramantieri 2007, PMID 17616664]
- Upstream: TP53 activates (+) CCNG1 by transcription regulation [Zhao 2003, PMID 12556559]
- Interacts with: GAK (IP) [PMID 16189514]; TP53 (IP) [PMID 16713569]; PTPA (IP) [PMID 16189514]; PPP2R1A [PMID 17245430]; CDK5 (IP) [PMID 16189514]